Schematic representation of miRNA (left) and piRNA (right) biogenesis
Small non-coding RNA and cancer. Giulia Romano, et al. Carcinogenesis. 2017 May;38(5):485-491. PMC6248440, F2

Schematic representation of miRNA (left) and piRNA (right) biogenesis. Primary miRNAs (pri-miRNAs) product by RNA POL II can be monocistronic if they carry just one mir or polycistronic if they contain multiple miRNAs. While in the nucleus, pri-miRNAs are cleaved by the Drosha/DGR8 complex into 65nt precursor miRNAs (pre-miRNAs) and then exported by the Exportin5/RAN-GTP complex into the cytoplasm where they are in turn cleaved by the Dicer/TRBP/PACT complex which thus produces a miRNA duplex ready to be incorporated into the RISC complex; only one strand of the miRNA is preferentially selected to be coupled with the RISC complex. On the right, piRNA precursors are produced through the primary processing pathway, transcribed by POL II and exported into the cytosol where they are cut into mature piRNAs. Then, mature piRNAs in complex with PIWI proteins migrate to the nucleus where they silence TEs. In addition, MIWI2 and MILI coupled with mature piRNAs, cleave transcripts bearing sites complementary to the piRNA sequence, thus amplifying mature piRNA species through the ping-pong pathway.

Text mining of the figure suggests these Homo sapiens genes: DROSHA, DGCR8, RAN
